Organism: Homo sapiens
Source: DisGeNet, disease

Members (2):
LMNB1, PLP1

Category: Adult Pelizaeus-Merzbacher Disease